MNXR94755: 2-Acyl-sn-glycero-3-phosphoethanolamine (n-C18:0) transporter via facilitated diffusion (periplasm)

Reaction: 2-octadecanoyl-sn-glycero-3-phosphoethanolamine zwitterion (MNXM34811) [side 1] = 2-octadecanoyl-sn-glycero-3-phosphoethanolamine zwitterion (MNXM34811) [side 2]
Mass and charge balanced. Transport between compartments.
Compounds:
- 2-octadecanoyl-sn-glycero-3-phosphoethanolamine zwitterion (MNXM34811; chebi:133144), C23H48NO7P, charge 0, SMILES CCCCCCCCCCCCCCCCCC(=O)O[C@H](CO)COP(=O)([O-])OCC[NH3+]

The same reaction in each source database:
- BiGG 2AGPE180tipp (2-Acyl-sn-glycero-3-phosphoethanolamine (n-C18:0) transporter via facilitated diffusion (periplasm)): 2-Acyl-sn-glycero-3-phosphoethanolamine (n-C18:0) [cytosol] = 2-Acyl-sn-glycero-3-phosphoethanolamine (n-C18:0) [periplasm]
- ModelSEED rxn07944 (2-Acyl-sn-glycero-3-phosphoethanolamine (n-C18:0) transporter via facilitated diffusion (periplasm); 2-Acyl-sn-glycero-3-phosphoethanolamine (n-C18:0) transporter via facilitated diffusion; 2AGPE180tipp): 2-Acyl-sn-glycero-3-phosphoethanolamine (n-C18:0) [outside] = 2-Acyl-sn-glycero-3-phosphoethanolamine (n-C18:0) [inside]
